hexadecanoyl-CoA + 2 Fe(II)-[cytochrome b5] + O2 + 2 H(+) = (6Z)-hexadecenoyl-CoA + 2 Fe(III)-[cytochrome b5] + 2 H2O
Rhea reaction RHEA:37023

Participants:
- hexadecanoyl-CoA [palmitoyl-CoA(4−)]: CHEBI:57379; formula C37H62N7O17P3S, charge -4; SMILES CCCCCCCCCCCCCCCC(=O)SCCNC(=O)CCNC(=O)[C@H](O)C(C)(C)COP(=O)([O-])OP(=O)([O-])OC[C@H]1O[C@@H](n2cnc3c(N)ncnc32)[C@H](O)[C@@H]1OP(=O)([O-])[O-]
- O2 [dioxygen]: CHEBI:15379; formula O2, charge 0; SMILES O=O
- 2 x Fe(II)-[cytochrome b5]: GENERIC:10438; reactive part Fe(2+) (CHEBI:29033)
- 2 x H(+) [hydron]: CHEBI:15378; formula H, charge 1; SMILES [H+]
- (6Z)-hexadecenoyl-CoA [(6Z)-hexadecenoyl-CoA(4−)]: CHEBI:74339; formula C37H60N7O17P3S, charge -4; SMILES CCCCCCCCC/C=C\CCCCC(=O)SCCNC(=O)CCNC(=O)[C@H](O)C(C)(C)COP(=O)([O-])OP(=O)([O-])OC[C@H]1O[C@@H](n2cnc3c(N)ncnc32)[C@H](O)[C@@H]1OP(=O)([O-])[O-]
- 2 x Fe(III)-[cytochrome b5]: GENERIC:10439; reactive part Fe(3+) (CHEBI:29034)
- 2 x H2O [water]: CHEBI:15377; formula H2O, charge 0; SMILES O
Reaction SMILES (left to right): CCCCCCCCCCCCCCCC(=O)SCCNC(=O)CCNC(=O)[C@H](O)C(C)(C)COP(=O)([O-])OP(=O)([O-])OC[C@H]1O[C@@H](N2C=NC3=C2N=CN=C3N)[C@H](O)[C@@H]1OP(=O)([O-])[O-].[Fe+2].[Fe+2].O=O.[H+].[H+]>>CCCCCCCCC/C=C\CCCCC(=O)SCCNC(=O)CCNC(=O)[C@H](O)C(C)(C)COP(=O)([O-])OP(=O)([O-])OC[C@H]1O[C@@H](N2C=NC3=C2N=CN=C3N)[C@H](O)[C@@H]1OP(=O)([O-])[O-].[Fe+3].[Fe+3].[H]O[H].[H]O[H]
Status: approved, chemically balanced.

Enzymes curated in Swiss-Prot (1 proteins, 1 organisms):
- Homo sapiens (Human): FADS2, Acyl-CoA 6-desaturase (O95864; physiological direction left-to-right; experimental; PMID:12713571)

Literature: PMID:12713571
